Characterised fungal biosynthetic genes: arthripenoids (FunBGCs)

Organism: Nectria sp. Z14-w

Genes, in cluster order
- ntnK (AYO60870.1): FAD-dependent monooxygenase NtnK